Methylprednisolone
Danio rerio, Comparative Toxicogenomics Database, MeSH D008775

Effects on cell and tissue processes:
- Methylprednisolone results in decreased pronephric glomerulus morphogenesis, in Embryo, Nonmammalian, Kidney Glomerulus (PMID 38964340)
- Methylprednisolone results in decreased pronephros development, in Embryo, Nonmammalian, Pronephros (PMID 38964340)
